Curated chemical-gene interactions, Comparative Toxicogenomics Database
Organism: organism not stated

Effects on cell and tissue processes:
- the compound results in increased vasoconstriction, in Blood Vessels (PMID 1724005)

Compound: Midodrine (MeSH D008879)
